Category: Various cell lines
Organism: Homo sapiens
Source: UniProt tissue, tissue

Members (6):
EVI5, PHF23, RIC1, SAV1, TAX1BP3, XPA